Taurolithocholic Acid
Tetraodon, Comparative Toxicogenomics Database, MeSH D013658

Interactions in context:
- Taurolithocholic Acid binds to and results in increased activity of NR1H4 protein (PMID 21291553)
- Taurolithocholic Acid binds to and results in increased activity of NR1I2 protein (PMID 21291553)
